MNXR163104: Transport of Trptyrtyr, Extracellular

Reaction: PMF (MNXM01) [side 1] + Tryptophanyl-Tyrosyl-Tyrosine (MNXM744953) [side 1] = PMF (MNXM01) [side 2] + Tryptophanyl-Tyrosyl-Tyrosine (MNXM744953) [side 2]
Mass and charge balanced. Transport between compartments.
Compounds:
- PMF (MNXM01; mnx:PMF), H, charge 1, SMILES [H+]
- Tryptophanyl-Tyrosyl-Tyrosine (MNXM744953; biggM:trptyrtyr), C29H30N4O6, charge 0, SMILES N[C@H](CC1=CNC2=C1C=CC=C2)C(=O)N[C@@H](CC1=CC=C(O)C=C1)C(=O)N[C@H](CC1=CC=C(O)C=C1)C(=O)O

The same reaction in each source database:
- BiGG TRPTYRTYRt (Transport of Trptyrtyr, Extracellular): H+ [cytosol] + Tryptophanyl-Tyrosyl-Tyrosine [cytosol] = H+ [extracellular] + Tryptophanyl-Tyrosyl-Tyrosine [extracellular]
